biochanin A
Homo sapiens, Comparative Toxicogenomics Database, MeSH C004541

Biochanin A results in decreased expression of mRNA:
- AGRN, ALDH7A1, CDH2, DERA, EIF5, ENPP5, EPS15, FOLR1, GM2A, GNAI3, GPX1, LDLRAD4, NDUFA5, NONO, PFDN5, RABL6, RELA, RIF1, RPUSD3, SLC25A3, SRSF1, TMEM191A, TNFRSF21, UBE2D2, WDR74, WWC2 (PMID 12111696)
- G6PD, MMP2, MMP9 (PMID 38266663)
- CYP19A1 (PMID 16965912)

Biochanin A results in increased expression of mRNA:
- ARID5B, BABAM2, FBL, LXN, SH3GL1, SUSD6, TUBB (PMID 12111696)
- CYP1A1 (PMID 16903077)
- CYP1B1 (PMID 28985473)
- CYP27B1 (PMID 15795327)
- MT2A (PMID 10656621)
- PGR (PMID 16076101)
- UGT1A1 (PMID 31621310)

Biochanin A results in decreased activity of protein:
- CYP1A2, CYP2C9 (PMID 26278343)
- MMP2, MMP9 (PMID 16598420)
- ABCC1 (PMID 15581599)
- CYP19A1 (PMID 16965912)
- G6PD (PMID 38266663)
- SLCO1B1 (PMID 32259555)

Biochanin A results in increased activity of protein:
- AHR (PMID 28985473)
- CASP3 (PMID 12791511)
- CKB (PMID 16621514)
- CYP1A1 (PMID 16903077)
- CYP27B1 (PMID 15795327)

Biochanin A results in decreased expression of protein:
- BCL2, BCL2L1 (PMID 12791511)
- MMP14, PLAUR (PMID 16598420)
- CDKN1A (PMID 12111696)

Biochanin A binds to protein:
- ESR1 (PMID 12598185)
- ESR2 (PMID 12224631)
- G6PD (PMID 38266663)
- PGR (PMID 14579009)

Biochanin A affects the activity of protein:
- CYP27B1 (PMID 17659868)

Biochanin A affects the expression of mRNA:
- CYP27B1 (PMID 17659868)

Biochanin A analog affects the expression of mRNA:
- CYP27B1 (PMID 17659868)

Biochanin A analog results in increased activity of protein:
- CYP27B1 (PMID 15795327)

Biochanin A analog results in increased expression of mRNA:
- CYP27B1 (PMID 15795327)

Biochanin A binds to protein mutant form:
- ESRRA (PMID 14638870)

Biochanin A results in increased cleavage of protein:
- PARP1 (PMID 12791511)

Interactions in context:
- biochanin A inhibits the reaction [ABCB1 protein results in decreased uptake of Daunorubicin] (PMID 34217736)
- biochanin A inhibits the reaction [Elacridar inhibits the reaction [ABCB1 protein results in decreased uptake of Rhodamine 123]] (PMID 34217736)
- biochanin A promotes the reaction [ABCB1 protein results in decreased uptake of Rhodamine 123] (PMID 34217736)
- biochanin A promotes the reaction [Elacridar inhibits the reaction [ABCB1 protein results in decreased uptake of Daunorubicin]] (PMID 34217736)
- biochanin A inhibits the reaction [ABCC2 protein affects the export of ochratoxin A] (PMID 15955639)
- AHR protein affects the reaction [biochanin A results in increased expression of CYP1A1 mRNA] (PMID 31621310)
- AHR protein affects the reaction [biochanin A results in increased expression of CYP1B1 mRNA] (PMID 31621310)
- biochanin A inhibits the reaction [9,10-Dimethyl-1,2-benzanthracene promotes the reaction [AHR protein binds to CYP1A1 promoter]] (PMID 16903077)
- biochanin A promotes the reaction [AHR protein binds to CYP1A1 promoter] (PMID 16903077)
- biochanin A inhibits the reaction [CXCL8 protein results in increased expression of ICAM1 protein] (PMID 22387535)
- biochanin A inhibits the reaction [CXCL8 protein results in increased expression of PTGS2 protein] (PMID 22387535)
- biochanin A inhibits the reaction [CXCL8 protein results in increased phosphorylation of and results in increased degradation of NFKBIA protein] (PMID 22387535)
- biochanin A inhibits the reaction [CXCL8 protein results in increased phosphorylation of LCK protein] (PMID 22387535)
- biochanin A inhibits the reaction [CXCL8 protein results in increased phosphorylation of SYK protein] (PMID 22387535)
- biochanin A binds to and results in decreased activity of CYP19A1 protein (PMID 9435150)
- [Genistein co-treated with biochanin A co-treated with daidzein] results in decreased activity of CYP19A1 protein (PMID 16965912)
- [Genistein co-treated with biochanin A co-treated with daidzein] results in decreased expression of CYP19A1 mRNA (PMID 16965912)
- biochanin A inhibits the reaction [9,10-Dimethyl-1,2-benzanthracene results in increased activity of CYP1A1 protein] (PMID 16903077)
- biochanin A inhibits the reaction [9,10-Dimethyl-1,2-benzanthracene results in increased expression of CYP1A1 mRNA] (PMID 16903077)
- CYP1A1 protein results in decreased methylation of biochanin A (PMID 15479032)
- CYP1A1 protein results in increased hydroxylation of biochanin A (PMID 15479032)
- Fulvestrant promotes the reaction [biochanin A results in increased expression of CYP1A1 mRNA] (PMID 28985473)
- Sodium Acetate promotes the reaction [biochanin A results in increased expression of CYP1A1 mRNA] (PMID 31621310)
- CYP1A2 protein results in increased metabolism of biochanin A (PMID 12814970)
- Butyric Acid promotes the reaction [biochanin A results in increased expression of CYP1B1 mRNA] (PMID 31621310)
- CYP1B1 protein results in decreased methylation of biochanin A (PMID 15479032)
- Sodium Acetate promotes the reaction [biochanin A results in increased expression of CYP1B1 mRNA] (PMID 31621310)
- sodium propionate promotes the reaction [biochanin A results in increased expression of CYP1B1 mRNA] (PMID 31621310)
- biochanin A binds to and results in increased activity of ESR1 protein (PMID 16076101, 33049310, 9751507)
- biochanin A inhibits the reaction [Estradiol binds to ESR1 protein] (PMID 14579009)
- biochanin A binds to and results in increased activity of ESR2 protein (PMID 16076101, 33049310, 9751507)
- biochanin A inhibits the reaction [Estradiol binds to ESR2 protein] (PMID 16566672)
- biochanin A binds to and results in increased activity of ESRRA protein (PMID 14638870)
- biochanin A promotes the reaction [ESRRA protein binds to PNRC1 protein] (PMID 14638870)
- biochanin A binds to and results in increased activity of ESRRB protein (PMID 14638870)
- biochanin A promotes the reaction [ESRRB protein binds to PNRC1 protein] (PMID 14638870)
- biochanin A promotes the reaction [ESRRG protein binds to PNRC1 protein] (PMID 14638870)
- biochanin A inhibits the reaction [pervanadate results in increased phosphorylation of NFKBIA protein] (PMID 22387535)
- biochanin A inhibits the reaction [pregna-4,17-diene-3,16-dione results in decreased activity of NR1H4 protein] (PMID 25257666)
- biochanin A binds to and results in increased activity of NR1I2 protein (PMID 33049310)
- biochanin A inhibits the reaction [Progesterone binds to PGR protein] (PMID 14579009)
- [biochanin A results in decreased activity of SLCO1B1 protein] which results in decreased uptake of Fluvastatin (PMID 32259555)
- biochanin A binds to and results in increased activity of THRB protein (PMID 33049310)
- UGT1A1 protein results in increased glucuronidation of biochanin A (PMID 14557274)
- UGT1A10 protein results in increased glucuronidation of biochanin A (PMID 14557274)
- UGT1A7 protein results in increased glucuronidation of biochanin A (PMID 14557274)
- UGT1A8 protein results in increased glucuronidation of biochanin A (PMID 14557274)
- UGT1A9 protein results in increased glucuronidation of biochanin A (PMID 14557274)

Effects on cell and tissue processes:
- biochanin A results in increased apoptotic DNA fragmentation, in Hep G2 Cells (PMID 12791511)
- biochanin A results in increased apoptotic DNA fragmentation, in Liver, Epithelial Cells (PMID 12791511)
- [biochanin A co-treated with daidzein] promotes the reaction [Genistein results in increased apoptotic process], in Liver, Epithelial Cells (PMID 12791511)
- [biochanin A co-treated with Genistein] promotes the reaction [daidzein results in increased apoptotic process], in Liver, Epithelial Cells (PMID 12791511)
- biochanin A results in increased apoptotic process, in Liver, Epithelial Cells (PMID 12791511)
- biochanin A results in increased apoptotic process, in Hep G2 Cells (PMID 12791511)
- [daidzein co-treated with biochanin A] promotes the reaction [Genistein results in increased apoptotic process], in Hep G2 Cells (PMID 12791511)
- [daidzein co-treated with Genistein] promotes the reaction [biochanin A results in increased apoptotic process], in Liver, Epithelial Cells (PMID 12791511)
- [daidzein co-treated with Genistein] promotes the reaction [biochanin A results in increased apoptotic process], in Hep G2 Cells (PMID 12791511)
- [Genistein co-treated with biochanin A] promotes the reaction [daidzein results in increased apoptotic process], in Hep G2 Cells (PMID 12791511)
- [biochanin A co-treated with daidzein] promotes the reaction [Genistein results in decreased cell population proliferation], in Liver, Epithelial Cells (PMID 12791511)
- [biochanin A co-treated with daidzein] promotes the reaction [Genistein results in decreased cell population proliferation], in Hep G2 Cells (PMID 12791511)
- [biochanin A co-treated with Genistein] promotes the reaction [daidzein results in decreased cell population proliferation], in Liver, Epithelial Cells (PMID 12791511)
- [biochanin A co-treated with Genistein] promotes the reaction [daidzein results in decreased cell population proliferation], in Hep G2 Cells (PMID 12791511)
- biochanin A results in decreased cell population proliferation, in Liver, Epithelial Cells (PMID 12791511)
- biochanin A results in decreased cell population proliferation, in Hep G2 Cells (PMID 12791511)
- [daidzein co-treated with Genistein] promotes the reaction [biochanin A results in decreased cell population proliferation], in Liver, Epithelial Cells (PMID 12791511)
- [daidzein co-treated with Genistein] promotes the reaction [biochanin A results in decreased cell population proliferation], in Hep G2 Cells (PMID 12791511)
- [Genistein co-treated with biochanin A co-treated with daidzein] results in decreased cell population proliferation (PMID 12791511)
- biochanin A results in decreased cellular response to interleukin-8, in Jurkat Cells (PMID 22387535)
- biochanin A results in increased estrogen catabolic process, in MCF-7 Cells (PMID 28985473)
- [biochanin A results in increased estrogen catabolic process] which results in increased chemical synthesis of 2-methoxyestrone, in MCF-7 Cells (PMID 28985473)
- [biochanin A results in increased estrogen catabolic process] which results in increased chemical synthesis of 4-hydroxyestrone-4-methyl ether, in MCF-7 Cells (PMID 28985473)
- biochanin A results in increased negative regulation of cell migration, in A549 Cells (PMID 38266663)
- biochanin A inhibits the reaction [Methotrexate results in increased negative regulation of cell population proliferation], in HEK293 Cells (PMID 32259555)
- biochanin A inhibits the reaction [CXCL8 protein results in increased positive regulation of DNA-binding transcription factor activity], in Jurkat Cells (PMID 22387535)
- biochanin A inhibits the reaction [CXCL8 protein results in increased positive regulation of I-kappaB kinase/NF-kappaB signaling], in Jurkat Cells (PMID 22387535)
- biochanin A inhibits the reaction [[CXCL8 protein results in increased positive regulation of I-kappaB kinase/NF-kappaB signaling] which results in increased phosphorylation of NFKBIA protein], in Jurkat Cells (PMID 22387535)
- biochanin A inhibits the reaction [CXCL8 protein results in increased positive regulation of NF-kappaB transcription factor activity], in Jurkat Cells (PMID 22387535)
- biochanin A inhibits the reaction [Hydrogen Peroxide results in increased positive regulation of NF-kappaB transcription factor activity], in Jurkat Cells (PMID 22387535)
- biochanin A inhibits the reaction [Lipopolysaccharides results in increased positive regulation of NF-kappaB transcription factor activity], in Jurkat Cells (PMID 22387535)
- biochanin A inhibits the reaction [pervanadate results in increased positive regulation of NF-kappaB transcription factor activity], in Jurkat Cells (PMID 22387535)
- biochanin A inhibits the reaction [Tetradecanoylphorbol Acetate results in increased positive regulation of NF-kappaB transcription factor activity], in Jurkat Cells (PMID 22387535)
- biochanin A inhibits the reaction [TNF protein results in increased positive regulation of NF-kappaB transcription factor activity], in Jurkat Cells (PMID 22387535)
- biochanin A inhibits the reaction [TRAF2 results in increased positive regulation of NF-kappaB transcription factor activity], in Jurkat Cells (PMID 22387535)
- biochanin A inhibits the reaction [TRAF6 results in increased positive regulation of NF-kappaB transcription factor activity], in Jurkat Cells (PMID 22387535)
- biochanin A inhibits the reaction [CXCL8 protein results in increased positive regulation of NIK/NF-kappaB signaling], in Jurkat Cells (PMID 22387535)
- biochanin A inhibits the reaction [[CXCL8 protein results in increased positive regulation of NIK/NF-kappaB signaling] which affects the localization of RELA protein], in Jurkat Cells (PMID 22387535)
- biochanin A inhibits the reaction [CXCL8 protein results in increased positive regulation of peptidyl-tyrosine autophosphorylation], in Jurkat Cells (PMID 22387535)
- biochanin A inhibits the reaction [[CXCL8 protein results in increased positive regulation of peptidyl-tyrosine autophosphorylation] which results in increased phosphorylation of LCK protein], in Jurkat Cells (PMID 22387535)
